Reaction: cholesterol + Acyl-CoA = CoA + Cholesterol ester
Not balanced or not checked.

The same reaction in each source database:
- ModelSEED: Cholesterol + Acyl-CoA = CoA + Cholesterol ester

Names: Acyl-CoA:cholesterol O-acyltransferase; R01461; sterol O-acyltransferase
EC numbers: 2.3.1.26 (sterol O-acyltransferase)
Source identifiers: ModelSEED rxn06002
MetaNetX MNXR147319
